2-Hydroxy-2H-benzo[h]chromene-2-carboxylate (cpd08277) in ModelSEED biochemistry

formula C14H9O4, charge -1, mass 241.0; SMILES O=C([O-])C1(O)C=Cc2ccc3ccccc3c2O1; InChIKey JHPCFHVVWPKZJP-UHFFFAOYSA-M

KEGG C11425

Formed in:
- cis-4-(1'-Hydroxynaphth-2'-yl)-2-oxobut-3-enoate => 2-Hydroxy-2H-benzo[h]chromene-2-carboxylate (rxn03914, EC 5.1.2.-)
- O2 + Phenanthrene-3,4-diol => H+ + 2-Hydroxy-2H-benzo[h]chromene-2-carboxylate (rxn03922, EC 1.13.11.-)